Possible Homo sapiens genes, matched automatically to the figure's text: TGFB1, TGFBR3, SMAD2, SMAD3, SMAD4

Caption: TGF-β-mediated classical Smads signaling pathway. With the assistance of TGFβRIII, active TGF-β (three isoforms, i.e., TGF-β1, TGF-β2, and TGF-β3) binds to cell surface TGFβRI and TGFβRII, which phosphorylate and activate the Smad family of signal transducers.
Paper: Redox-Mediated and Ionizing-Radiation-Induced Inflammatory Mediators in Prostate Cancer Development and Treatment. Lu Miao, et al. Antioxid Redox Signal. 2014 Mar 20;20(9):1481-1500. PMC3936609, F7
Pathway figure: Redox-Mediated and Ionizing-Radiation-Induced Inflammatory Mediators in Prostate Cancer Development and Treatment
